Reaction: O2 + Acyl-CoA <-> H2O2 + trans-2,3-Didehydroacyl-CoA (SABIO-RK)
KEGG Reaction: R00388